Possible Homo sapiens genes, matched automatically to the figure's text: TAB1, MAX, JUND, GRB2, SRF, DAXX, PAK2, PAK1, GCK, CD14, RAF1, FAS, NF1, TRAF6, ECSIT, TRAF2

Caption: Inferred network of the MAP kinase pathway with proteins and 106 connections by using the proposed SPCA. A protein with darker color has more inferred connections.
Paper: Inference of Molecular Regulatory Systems Using Statistical Path-Consistency Algorithm. Yan Yan, et al. Entropy (Basel). 2022 May;24(5):693. PMC9142129, F6
Pathway figure: Inference of Molecular Regulatory Systems Using Statistical Path-Consistency Algorithm
